Kulyashov2020 - Genome-Scale Metabolic Model for Geobacillus icigianus (BioModels BIOMD0000001091): Lysine biosynthesis
Organism: Geobacillus icigianus
15 reactions and 19 genes.
The model assigns no subsystems; reactions are grouped by the KEGG pathway of their KEGG reaction, so a group may be only a fragment of its pathway.

- 2-Oxoglutarate + N-acetyl-LL-2,6-diaminopimelate <-> L-Glutamate + L-2-Acetamido-6-oxopimelate in the cytosol. R04467 (EC 2.6.1.-), encoded by EP10_14155.
- Acetyl-CoA + H2O + tetrahydrodipicolinate <-> CoA + L-2-Acetamido-6-oxopimelate in the cytosol. Acetyl-CoA:L-2,3,4,5-tetrahydrodipicolinate N2-acetyltransferase (EC 2.3.1.89), encoded by EP10_14245.
- L-Aspartate + ATP <-> 4-Phospho-L-aspartate + ADP in the cytosol. ATP:L-aspartate 4-phosphotransferase (EC 2.7.2.4), encoded by (EP10_17255 and EP10_02885) or (KFX35633.1 and EP10_03425).
- 4-Phospho-L-aspartate + H+ + NADPH -> L-Aspartate4-semialdehyde + NADP + Phosphate in the cytosol. L-Aspartate-4-semialdehyde:NADP+ oxidoreductase (phosphorylating) (EC 1.2.1.11), encoded by (EP10_17245 and KFX31171.1) or (EP10_17245 and KFX31171.1).
- L-Homoserine + NAD <-> L-Aspartate4-semialdehyde + H+ + NADH in the cytosol. L-Homoserine:NAD+ oxidoreductase (EC 1.1.1.3), encoded by (EP10_04680 and KFX35413.1) or (EP10_04680 and KFX35413.1).
- L-Homoserine + NADP <-> L-Aspartate4-semialdehyde + H+ + NADPH in the cytosol. L-homoserine:NADP+ oxidoreductase (EC 1.1.1.3), encoded by (EP10_04680 and KFX35413.1) or (EP10_04680 and KFX35413.1).
- H2O + N-acetyl-LL-2,6-diaminopimelate <-> LL-2,6-Diaminopimelate + Acetate in the cytosol. N6-Acetyl-LL-2,6-diaminoheptanedioate amidohydrolase (EC 3.5.1.47), encoded by EP10_14250.
- LL-2,6-Diaminopimelate <-> meso-2,6-Diaminopimelate in the cytosol. LL-2,6-Diaminoheptanedioate 2-epimerase (EC 5.1.1.7), encoded by EP10_04645 and KFX35406.1.
- meso-2,6-Diaminopimelate + ATP + UDP-N-acetylmuramoyl-L-alanyl-D-glutamate -> ADP + H+ + Phosphate + UDP-N-acetylmuramoyl-L-alanyl-D-gamma-glutamyl-meso-2-6-diaminopimelate in the cytosol. UDP-N-acetylmuramoyl-L-alanyl-D-glutamate:(L)-meso-2,6-diaminoheptanedioate gamma-ligase (ADP-forming) (EC 6.3.2.13), encoded by KFX31677.1 and EP10_14610.
- ATP + Ala-Ala + UDP-N-acetylmuramoyl-L-alanyl-D-gamma-glutamyl-meso-2-6-diaminopimelate -> ADP + H+ + Phosphate + UDP-N-acetylmuramoyl-L-alanyl-D-glutamyl-6-carboxy-L-lysyl-D-alanyl- D-alanine in the cytosol. UDP-N-acetylmuramoyl-L-alanyl-D-glutamyl-meso-2,6-diaminoheptanedioate:D-alanyl-D-alanine ligase(ADP-forming) (EC 6.3.2.10, 6.3.2.15), no gene assigned.
- meso-2,6-Diaminopimelate + H2O + NADP <-> L-2-Amino-6-oxopimelate + H+ + NADPH + NH3 in the cytosol. meso-2,6-diaminoheptanedioate:NADP+ oxidoreductase (deaminating) (EC 1.4.1.16), encoded by KFX32641.1.
- L-2-Amino-6-oxopimelate -> H2O + H+ + tetrahydrodipicolinate in the cytosol. rxn03012 (EC 3.5.99.-), no gene assigned.
- NAD + tetrahydrodipicolinate <-> Dihydrodipicolinate + H+ + NADH in the cytosol. 2,3,4,5-Tetrahydrodipicolinate:NAD+ oxidoreductase (EC 1.3.1.26), encoded by KFX34150.1.
- NADP + tetrahydrodipicolinate <-> Dihydrodipicolinate + H+ + NADPH in the cytosol. 2,3,4,5-Tetrahydrodipicolinate:NADP+ oxidoreductase (EC 1.3.1.26), encoded by KFX34150.1.
- meso-2,6-Diaminopimelate + H+ -> CO2 + L-Lysine in the cytosol. meso-2,6-diaminoheptanedioate carboxy-lyase (L-lysine-forming) (EC 4.1.1.20), encoded by KFX30918.1 and EP10_18290.